3,8-divinyl-chlorophyllide a biosynthesis II (anaerobic)

Organisms with evidence: Allochromatium vinosum, Chlorobaculum tepidum, Rhodobacter capsulatus, Rhodobacter sphaeroides, Rhodopseudomonas palustris, Rhodospirillum rubrum, Rubrivivax gelatinosus
Source: MetaCyc

Reactions in order:
1. uroporphyrinogen-III + 4 H+ => coproporphyrinogen III + 4 CO2 (EC 4.1.1.37; UROGENDECARBOX-RXN)
   enzyme: uroporphyrinogen decarboxylase [Escherichia coli], encoded by hemE (b3997); located in cytosol
   enzyme: uroporphyrinogen decarboxylase [Homo sapiens], encoded by UROD (P06132)
   enzyme: uroporphyrinogen decarboxylase, gene not recorded; inhibited by N-ethylmaleimide, coproporphyrin I, uroporphyrin III, Cu2+, uroporphyrin I, Hg2+, porphobilinogen, phenylglyoxal, coproporphyrin III, iodoacetamide, haematoporphyrin IX
   enzyme: uroporphyrinogen decarboxylase [Nicotiana tabacum], encoded by UROD (Q42967); located in chloroplast stroma
   enzyme: uroporphyrinogen-III decarboxylase [Mus musculus], encoded by Urod (P70697)
   enzyme: uroporphyrinogen III decarboxylase [Bacillus subtilis], encoded by hemE (BSU10120); located in cytosol
   enzyme: uroporphyrinogen decarboxylase [Cereibacter sphaeroides], encoded by hemE
2. 2 S-adenosyl-L-methionine + coproporphyrinogen III => protoporphyrinogen IX + 2 CO2 + 2 L-methionine + 2 5'-deoxyadenosine (EC 1.3.98.3; HEMN-RXN)
   enzyme: coproporphyrinogen dehydrogenase [Cereibacter sphaeroides], encoded by hemN (RHOS4_19250); cofactors: a [4Fe-4S] iron-sulfur cluster
   enzyme: coproporphyrinogen III dehydrogenase [Escherichia coli], encoded by hemN (b3867); cofactors: a [4Fe-4S] iron-sulfur cluster; located in cytosol
3. 3 menaquinone [out] + protoporphyrinogen IX => 3 menaquinol [out] + protoporphyrin IX (EC 1.3.5.3; RXN0-6259)
   enzyme: protoporphyrinogen dehydrogenase [Escherichia coli], encoded by hemG (b3850); cofactors: FMN; located in cytosol, membrane
4. ATP + protoporphyrin IX + Mg2+ + H2O => 3 H+ + Mg-protoporphyrin + phosphate + ADP (EC 6.6.1.1; RXN1F-20)
   enzyme: magnesium chelatase [Cereibacter sphaeroides], encoded by bchI (RHOS4_18780) + bchD (RHOS4_18790) + bchH (RHOS4_18920)
   enzyme: magnesium chelatase [Nicotiana tabacum], encoded by CHLD (O24133) + CHLH (O22434) + CHLI (O22436); inhibited by ATP
   enzyme: magnesium chelatase [Arabidopsis thaliana], encoded by GUN5 (At5g13630) + CHLD (At1g08520) + CH42 (At4g18480); located in chloroplast
5. S-adenosyl-L-methionine + Mg-protoporphyrin => S-adenosyl-L-homocysteine + magnesium-protoporphyrin IX 13-monomethyl ester (EC 2.1.1.11; RXN-MG-PROTOPORPHYRIN-METHYLESTER-SYN)
   enzyme: magnesium protoporphyrin IX methyltransferase [Cereibacter sphaeroides], encoded by bchM (Q59780)
   enzyme: S-adenosyl-L-methionine:Mg-protoporphyrin IX methyltransferase [Chlamydomonas reinhardtii], encoded by CHLM (A8JGJ6); located in chloroplast
   enzyme: magnesium protoporphyrin IX methyltransferase [Arabidopsis thaliana], encoded by CHLM (At4g25080); located in thylakoid membrane, chloroplast membrane
6. S-adenosyl-L-methionine + magnesium-protoporphyrin IX 13-monomethyl ester + H2O => 131-hydroxy-magnesium-protoporphyrin IX 13-monomethyl ester + 5'-deoxyadenosine + L-methionine + H+ (EC 1.14.13; RXN-8797)
   enzyme: magnesium-protoporphyrin IX 13-monomethyl ester cyclase [Rhodobacter capsulatus], encoded by bchE (RCAP_rcc00669); cofactors: adenosylcobalamin
7. S-adenosyl-L-methionine + 131-hydroxy-magnesium-protoporphyrin IX 13-monomethyl ester => 131-oxo-magnesium-protoporphyrin IX 13-monomethyl ester + 5'-deoxyadenosine + L-methionine + H+ (EC 1.14.13; RXN-8798)
   enzyme: 131-hydroxy-magnesium-protoporphyrin IX monomethyl ester cyclase [Rhodobacter capsulatus], encoded by bchE (RCAP_rcc00669); cofactors: adenosylcobalamin
8. S-adenosyl-L-methionine + 131-oxo-magnesium-protoporphyrin IX 13-monomethyl ester => 3,8-divinyl protochlorophyllide a + 5'-deoxyadenosine + L-methionine + 2 H+ (EC 1.14.13; RXN-8799)
   enzyme: 131-oxo- magnesium-protoporphyrin IX monomethyl ester cyclase [Rhodobacter capsulatus], encoded by bchE (RCAP_rcc00669); cofactors: adenosylcobalamin, a [4Fe-4S] iron-sulfur cluster
9. 3,8-divinyl protochlorophyllide a + 2 reduced ferredoxin [iron-sulfur] cluster + 2 ATP + 2 H2O => 3,8-divinyl chlorophyllide a + 2 oxidized ferredoxin [iron-sulfur] cluster + 2 ADP + 2 phosphate (EC 1.3.7.7; RXN-17485)
   enzyme: light-independent 3,8-divinyl-protochlorophyllide reductase [Rhodobacter capsulatus], encoded by bchL (P0CY53) + bchN (RCAP_rcc00665) + bchB (RCAP_rcc00664); cofactors: a [4Fe-4S] iron-sulfur cluster
   enzyme: ferredoxin:3,8-divinyl-protochlorophyllide reductase [Blastochloris viridis], encoded by bchL (A0A182CZ54) + bchN (A0A0H5BDF8) + bchB (A0A0H5B838)
   enzyme: light-independent protochlorophyllide reductase [Leptolyngbya boryana], encoded by chlL (Q00237) + chlB (P95463) + chlN (Q04607)

Genes (22): hemE, UROD, Urod, hemN, hemG, bchI, bchD, bchH, CHLD, CHLH, CHLI, GUN5, CH42, bchM, CHLM, bchE, bchL, bchN, bchB, chlL, chlB, chlN

Identifier: PWY-5531
Pathway class: Chlorophyllide a Biosynthesis
Part of: superpathway of bacteriochlorophyll a biosynthesis
Linked pathways: uroporphyrinogen-III -> tetrapyrrole biosynthesis II (from glycine)
Expected taxonomic range: Bacteria
Key reactions: anaerobic magnesium-protoporphyrin IX monomethyl ester cyclase; anaerobic magnesium-protoporphyrin IX monomethyl ester cyclase; anaerobic magnesium-protoporphyrin IX monomethyl ester cyclase
References: PMID 17370354, 8199775, 20400946, 14617630, 9442890

Summary:
General Background

Chlorophyll is a green photosynthetic pigment found in photosynthetic plants, algae, and bacteria. Its name is derived from ancient Greek: chloros = green and phyllon = leaf. Chlorophyll absorbs mostly in the blue and, to a lesser extent, red portions of the electromagnetic spectrum, hence its intense green color. There are several variants of chlorophyll (chlorophyll a, chlorophyll a', chlorophyll b, chlorophyll c1, chlorophyll c2, and chlorophyll d). Non-oxygenic bacteria possess a related pigment called bacteriochlorophyll, which also exists in several variants (bacteriochlorophyll a, bacteriochlorophyll b, bacteriochlorophyll c, bacteriochlorophyll d, bacteriochlorophyll e and bacteriochlorophyll g). This pathway describes the formation of chlorophyllide a, an important intermediate in the biosynthesis of all chlorophylls.

About This Pathway

The biosynthetic pathway of bacteriochlorophylls begins with the condensation of eight molecules of 5-aminolevulinate to form uroporphyrinogen-III, the first cyclic tetrapyrrole compound in the pathway (see tetrapyrrole biosynthesis I (from glutamate)). This compound is then sequentially converted to protoporphyrin IX, which is the branch-point intermediate to hemes and chlorophylls.

The incorporation of Mg2+ into protoporphyrin IX occurs at the next step, resulting in the formation of Mg-protoporphyrin (MgP). A methyl transferase converts MgP into magnesium-protoporphyrin IX 13-monomethyl ester (MgPMME), which is the substrate for a cyclase reaction, which creates a fifth ring (ring E), a common feature of all chlorophylls. In anaerobic phototrophs the cyclase is a hydratase, incorporating an oxygen atom from a water molecule, by a complex process catalyzed by the cobalamin-dpendent enzyme anaerobic magnesium-protoporphyrin IX monomethyl ester cyclase. After reduction of a divinyl group to a monovinyl (or ethyl) group (a reaction that may happen at different stages along the pathway), protochlorophyllide a is finally reduced to chlorophyllide a. In this pathway, which is found in the anoxygenic phototrophs, this final reduction is carried by the enzyme light-independent protochlorophyllide reductase, permitting the organisms to synthesize bacteriochlorophyll in the dark.

This biosynthetic pathway, which occurs in all anaerobic photosynthetic organisms, has been described through genetic analysis of bacterial mutants and in vitro reconstitution of individual reactions [PMID 9442890, 14617630, 17370354].

Aerobic phototrophs possess a very similar pathway, with one exception being that the cyclase found in these organisms uses molecular oxygen as the oxygen source. A variant of the pathway found in aerobic phototrophs is described in chlorophyllide a biosynthesis III (aerobic, light independent).
